Ortholog: small regulatory RNA OmrB
KEGG ortholog K18523
Symbol: omrB, rygB

Pathways
Biofilm formation - Escherichia coli (map02026)

Functional classification
KEGG Orthology (KO) > Brite Hierarchies > Protein families: genetic information processing > Messenger RNA biogenesis
KEGG Orthology (KO) > Brite Hierarchies > RNA family > Non-coding RNAs
Messenger RNA biogenesis > Prokaryotic type > Bacterial mRNA degradation factors > Other RNA degradation factors > Bacterial Small RNA Regulators
Non-coding RNAs > Other prokaryotic RNA > Small regulatory RNA

Genes in model organisms
Escherichia coli K-12 MG1655: omrB

References
Guillier M and Gottesman S. Remodelling of the Escherichia coli outer membrane by two small regulatory RNAs. Mol Microbiol 59:231-47 (2006) doi:10.1111/j.1365-2958.2005.04929.x
